Iridotrial (cpd03617) in ModelSEED biochemistry

formula C10H14O3, charge 0, mass 182.0; SMILES C[C@H]1CC[C@H](/C(C=O)=C/O)[C@@H]1C=O; InChIKey PFGBAVLSGZLAAY-JYPFKNLRSA-N

Synonyms: (1S,2R,3S)-2-Formyl-alpha-(hydroxymethylene)-3-methylcyclopentaneacetaldehyde

KEGG C06070

Formed in:
- Iridodial => Iridotrial (rxn03449)
Consumed in:
- Iridotrial => Deoxyloganin (rxn03450)
- Iridotrial => 7-Deoxyloganate (rxn15788)